Organism: Clavibacter sepedonicus (Clavibacter michiganensis subsp. sepedonicus)

Member: Bifunctional protein FolD, gene folD (CMS0585), UniProt B0RDR2, EC 1.5.1.5, 3.5.4.9
  (6R)-5,10-methylene-5,6,7,8-tetrahydrofolate + NADP(+) = (6R)-5,10-methenyltetrahydrofolate + NADPH [RHEA:22812]
  (6R)-5,10-methenyltetrahydrofolate + H2O = (6R)-10-formyltetrahydrofolate + H(+) [RHEA:23700]
  Evidence for the pathway: by sequence model
Member: Serine hydroxymethyltransferase, gene glyA (CMS0586), UniProt B0RDR3, EC 2.1.2.1
  (6R)-5,10-methylene-5,6,7,8-tetrahydrofolate + glycine + H2O = (6S)-5,6,7,8-tetrahydrofolate + L-serine [RHEA:15481]
  Cofactors: pyridoxal 5'-phosphate
  Location: Cytoplasm
  Function: Catalyzes the reversible interconversion of serine and glycine with tetrahydrofolate (THF) serving as the one-carbon carrier. This reaction serves as the major source of one-carbon groups required for the biosynthesis of purines, thymidylate, methionine, and other important biomolecules. Also exhibits THF-independent aldolase activity toward beta-hydroxyamino acids, producing glycine and aldehydes, via a retro-aldol mechanism.
  Evidence for the pathway: by sequence model

Pathway: tetrahydrofolate interconversion (one-carbon metabolism) in Clavibacter sepedonicus (Clavibacter michiganensis subsp. sepedonicus).
